A KEGG ortholog group

[Pathways]
* Phosphotransferase system (PTS) (map02060)

[Functional classification]
* KEGG Orthology (KO) > Brite Hierarchies > Protein families: signaling and cellular processes > Transporters
* Transporters > Phosphotransferase system (PTS) > Enzyme II > Fructoselysine/glucoselysine-specific II component

The ortholog described above: fructoselysine/glucoselysine PTS system EIIB component
KEGG ortholog K19507
Symbol: gfrB
EC: 2.7.1.-

[Cross-references]
* COG: COG3444
* GO: 0008982
* TC: 4.A.6.1.19

[References]
* Miller KA et al. A Mannose Family Phosphotransferase System Permease and Associated Enzymes Are Required for Utilization of Fructoselysine and Glucoselysine in Salmonella enterica Serovar Typhimurium. J Bacteriol 197:2831-9 (2015) doi:10.1128/JB.00339-15
